NADH-quinone oxidoreductase subunit I (nuoI, b2281, UniProt P0AFD6); also called NADH dehydrogenase I subunit I, NDH-1 subunit I, NUO9

Organism: Escherichia coli K-12 MG1655
EC: 7.1.1.-
Location: Cell inner membrane; Peripheral membrane protein (Potential)
General function: Involved in electron carrier activity
Specific function: NDH-1 shuttles electrons from NADH, via FMN and iron- sulfur (Fe-S) centers, to quinones in the respiratory chain. The immediate electron acceptor for the enzyme in this species is believed to be ubiquinone. Couples the redox reaction to proton translocation (for every two electrons transferred, four hydrogen ions are translocated across the cytoplasmic membrane), and thus conserves the redox energy in a proton gradient

Reactions:
Ubiquinol-8 + Acceptor <=> Ubiquinone-1 + Reduced acceptor
a menaquinone + 4 Hydrogen ion + NADH => a menaquinol + NAD
4 Hydrogen ion + Menaquinone 8 + NADH => Menaquinol 8 + NAD + 3 Hydrogen ion
NADH + Ubiquinone-1 <=> NAD + Ubiquinol-8

Metabolites:
2-Demethylmenaquinol 8; 2-Demethylmenaquinone 8; Hydrogen ion; Hydroquinone; Menaquinol 8; NAD; NADH; Quinone; Ubiquinol-1; Ubiquinol-8; Ubiquinone-1; Ubiquinone-8

Gene Ontology:
Component: cell part; membrane
Function: 4 iron, 4 sulfur cluster binding; binding; catalytic activity; electron carrier activity; iron-sulfur cluster binding; metal cluster binding; oxidoreductase activity; oxidoreductase activity, acting on NADH or NADPH
Process: metabolic process; oxidation reduction

References:
PMID 9278503, PMID 16738553, PMID 7607227, PMID 9298646, PMID 7690854, PMID 9205837